ZC3H11A protein (gene ZC3H11A, UniProt A5PKI2, BMDBP01740)

Organism: Bos taurus
Type: enzyme
General function: Involved in nucleic acid binding

Associated metabolites
trans-Aconitic acid; Zinc